Kinetic measurements of one enzymatic reaction
Rattus norvegicus: 3-hydroxyacyl-CoA dehydrogenase (EC 1.1.1.35).
  forward direction; rate law Michaelis-Menten; pH 10.2, 30 °C; Vmax 0.0119 katal g^-1, Km(Acetoacetyl-S-pantetheine) 0.00056 M, concentration(NADH) 0.0001 M

Reaction: NADH + H+ + Acetoacetyl-S-pantetheine <-> NAD+ + (S)-3-Hydroxybutanoyl-S-pantetheine (SABIO-RK)